Caption: Molecular mechanisms linking insulin resistance with neurodegeneration. Obesity is characterized by chronic low-grade inflammation, which impacts all tissues and organs. Inflammatory cytokines bind to their receptors (1) activating the nuclear factor-kappaB (NF-κB/IκBα) pathway, which stimulates a proinflammatory condition (2). Nutrient imbalance may also activate inflammatory pathways and DNA damage, adversely impacting redox regulation (via glutathione peroxidase (GPx); glutathione (GSH); and oxidised glutathione (GSSG) levels) and so promoting oxidative stress (3). β-cell metabolism and ATP production are affected by nutrient imbalance via glycolytic dysfunction and reduced activation of glyceraldehyde 3-phosphate dehydrogenase (GAPDH) reducing pyruvate (PYR) generation but promoting β-oxidation (4). As a result of the metabolic dysfunction, superoxide and subsequently hydrogen peroxide generation (which can combine with nitric oxide, NO, to create peroxynitrite, an example of RNS) may occur due to compromised mitochondrial electron transport chain, ETC, and action, and so reducing ATP synthesis (5). All these processes impact endoplasmic reticulum (ER) stress, leading to a reduction in the ability to secrete insulin (6). High circulating levels of lipids and glucose and chronic inflammation increase amyloid beta (Aβ) aggregation, which together with low insulin reduce the transport and utilisation of glucose in the brain (7) via impairment in insulin signalling (8), including the negative regulator of glycogen synthase kinase 3 (GSK3). Activated GSK3 is associated with tau hyperphosphorylation (9). The vicious cycle mediated by ROS/RNS and Aβ may eventually result in enzyme inhibition (e.g., alpha-enolase (ENO1), malate dehydrogenase (MDH), ATP synthase, and GAPDH), lowering ATP generation, which together with tau promotes neuronal loss (10). Protein kinase B (AKT); fructose bisphosphate enolase (FBE); fructose bisphosphate aldolase (FBA); calcium (Ca2+); iron (Fe2+); glucose transporters (GLUT); hydrogen peroxide (H2O2); interleukin- (IL-) 1 and interleukin- (IL-) 6; insulin receptor substrate (IRS); Janus kinase (JNK); potassium (K+); nitric oxide (NO); anion superoxide (O2−); hydroxyl radical (OH−); peroxynitrite (ONOO−); pyruvate dehydrogenase kinase, isozyme 1 (PDK1); pancreatic and duodenal homeobox 1 (PDX-1); Phosphatidylinositol-4,5-bisphosphate 3-kinase (PI3K); superoxide dismutase (SOD); tumour necrosis factor alpha (TNF-α); ubiquitin-proteasome system (UPS).
Paper: Inflammation and Oxidative Stress: The Molecular Connectivity between Insulin Resistance, Obesity, and Alzheimer's Disease. Giuseppe Verdile, et al. Mediators Inflamm. 2015;2015:105828. PMC4674598, F2
Pathway figure: Molecular mechanisms linking insulin resistance with neurodegeneration
